Organism: Escherichia coli (strain 55989 / EAEC)

Member: Bifunctional polymyxin resistance protein ArnA, gene arnA (EC55989_2501), UniProt B7LAS0, EC 2.1.2.13, 1.1.1.305
  UDP-alpha-D-glucuronate + NAD(+) = UDP-beta-L-threo-pentopyranos-4-ulose + CO2 + NADH [RHEA:24702]
  UDP-4-amino-4-deoxy-beta-L-arabinose + (6R)-10-formyltetrahydrofolate = UDP-4-deoxy-4-formamido-beta-L-arabinose + (6S)-5,6,7,8-tetrahydrofolate + H(+) [RHEA:24706]
  Function: Bifunctional enzyme that catalyzes the oxidative decarboxylation of UDP-glucuronic acid (UDP-GlcUA) to UDP-4-keto-arabinose (UDP-Ara4O) and the addition of a formyl group to UDP-4-amino-4-deoxy-L-arabinose (UDP-L-Ara4N) to form UDP-L-4-formamido-arabinose (UDP-L-Ara4FN). The modified arabinose is attached to lipid A and is required for resistance to polymyxin and cationic antimicrobial peptides.
  Evidence for the pathway: by sequence model
Member: UDP-4-amino-4-deoxy-L-arabinose--oxoglutarate aminotransferase, gene arnB (EC55989_2499), UniProt B7LAR8, EC 2.6.1.87
  UDP-4-amino-4-deoxy-beta-L-arabinose + 2-oxoglutarate = UDP-beta-L-threo-pentopyranos-4-ulose + L-glutamate [RHEA:24710]
  Cofactors: pyridoxal 5'-phosphate
  Function: Catalyzes the conversion of UDP-4-keto-arabinose (UDP-Ara4O) to UDP-4-amino-4-deoxy-L-arabinose (UDP-L-Ara4N). The modified arabinose is attached to lipid A and is required for resistance to polymyxin and cationic antimicrobial peptides.
  Evidence for the pathway: by sequence model
Member: Undecaprenyl-phosphate 4-deoxy-4-formamido-L-arabinose transferase, gene arnC (EC55989_2500), UniProt B7LAR9, EC 2.4.2.53
  UDP-4-deoxy-4-formamido-beta-L-arabinose + di-trans,octa-cis-undecaprenyl phosphate = 4-deoxy-4-formamido-alpha-L-arabinopyranosyl di-trans,octa-cis-undecaprenyl phosphate + UDP [RHEA:27722]
  Location: Cell inner membrane; Multi-pass membrane protein
  Function: Catalyzes the transfer of 4-deoxy-4-formamido-L-arabinose from UDP to undecaprenyl phosphate. The modified arabinose is attached to lipid A and is required for resistance to polymyxin and cationic antimicrobial peptides.
  Evidence for the pathway: by sequence model
Member: Probable 4-deoxy-4-formamido-L-arabinose-phosphoundecaprenol deformylase ArnD, gene arnD (EC55989_2502), UniProt B7LAS1, EC 3.5.1.n3
  4-deoxy-4-formamido-alpha-L-arabinopyranosyl di-trans,octa-cis-undecaprenyl phosphate + H2O = 4-amino-4-deoxy-alpha-L-arabinopyranosyl di-trans,octa-cis-undecaprenyl phosphate + formate [RHEA:27734]
  Evidence for the pathway: by sequence model
Member: Probable 4-amino-4-deoxy-L-arabinose-phosphoundecaprenol flippase subunit ArnE, gene arnE (EC55989_2505), UniProt B7LAS3
  Location: Cell inner membrane; Multi-pass membrane protein
  Function: Translocates 4-amino-4-deoxy-L-arabinose-phosphoundecaprenol (alpha-L-Ara4N-phosphoundecaprenol) from the cytoplasmic to the periplasmic side of the inner membrane.
  Evidence for the pathway: by sequence model
Member: Probable 4-amino-4-deoxy-L-arabinose-phosphoundecaprenol flippase subunit ArnF, gene arnF (EC55989_2506), UniProt B7LAS4
  Location: Cell inner membrane; Multi-pass membrane protein
  Function: Translocates 4-amino-4-deoxy-L-arabinose-phosphoundecaprenol (alpha-L-Ara4N-phosphoundecaprenol) from the cytoplasmic to the periplasmic side of the inner membrane.
  Evidence for the pathway: by sequence model
Member: 2-dehydro-3-deoxyphosphooctonate aldolase, gene kdsA (EC55989_1311), UniProt B7LGX6, EC 2.5.1.55
  D-arabinose 5-phosphate + phosphoenolpyruvate + H2O = 3-deoxy-alpha-D-manno-2-octulosonate-8-phosphate + phosphate [RHEA:14053]
  Location: Cytoplasm
  Evidence for the pathway: by sequence model
Member: 3-deoxy-manno-octulosonate cytidylyltransferase, gene kdsB (EC55989_0963), UniProt B7LE16, EC 2.7.7.38
  3-deoxy-alpha-D-manno-oct-2-ulosonate + CTP = CMP-3-deoxy-beta-D-manno-octulosonate + diphosphate [RHEA:23448]
  Location: Cytoplasm
  Function: Activates KDO (a required 8-carbon sugar) for incorporation into bacterial lipopolysaccharide in Gram-negative bacteria.
  Evidence for the pathway: by sequence model

Pathway: lipopolysaccharide biosynthesis (bacterial outer membrane biogenesis) in Escherichia coli (strain 55989 / EAEC).
